# Phosphorylated CRE-binding bZIP protein SKO1 (CRE-binding bZIP protein SKO1, SKO1, UniProt Q02100)

Organism: Saccharomyces cerevisiae S288C
Modifications: Phosphate on SKO1

## Regulation
Mitogen-activated protein kinase HOG1 inhibits (-) Phosphorylated CRE-binding bZIP protein SKO1
Phosphorylated CRE-binding bZIP protein SKO1 activates (+) General transcriptional corepressor CYC8
Phosphorylated CRE-binding bZIP protein SKO1 activates (+) General transcriptional corepressor TUP1

## Function
Basic leucine zipper transcription factor of the ATF/CREB family; forms a complex with Tup1p and Cyc8p to both activate and repress transcription; cytosolic and nuclear protein involved in osmotic and oxidative stress responses. - Yeast Genome